2-hydroxy-2-(2-methylidenecyclopropyl)butanedioic acid (cpd25808) in ModelSEED biochemistry

formula C8H8O5, charge -2, mass 186.0; SMILES C=C1CC1C(O)(CC(=O)[O-])C(=O)[O-]; InChIKey HVURSLAWIDCRKB-UHFFFAOYSA-L

Synonyms: 3-hydroxy-3-carboxy-4,5-cyclopropylhex-5-enoate

MetaCyc CPD-9736

Formed in:
- H2O + Acetyl-CoA + 2-(2-methylidenecyclopropyl)-2-oxoacetate <=> CoA + H+ + 2-hydroxy-2-(2-methylidenecyclopropyl)butanedioic acid (rxn25415, EC 2.3.-.-)
Consumed in:
- 2-hydroxy-2-(2-methylidenecyclopropyl)butanedioic acid <=> 2-hydroxy-3-(2-methylidenecyclopropyl)butanedioic acid (rxn25416, EC 5.-.-.-)